Data on one enzyme class from the literature (BRENDA) (part 4 of 21)
Reaction: colominic acid + H2O = sialic acid + lactose

Substrates and products (continued):
- the sialidase prefers alpha2-3-linked sialic acids over the alpha2-6 isomers. The enzyme shows no trans-sialidase activity. The purified sialidase releases sialic acid from diverse substrates such as mucin, fetuin, epithelial cell glycans and colominic acid, no activity with asialofetuin; Aspergillus fumigatus, Aspergillus fumigatus Af293 [Warwas 2010]
- the strict hydrolase of Trypanosoma rangeli shows no trans-sialidase activity; Trypanosoma rangeli [Bueren-Calabuig 2014]
- trans-sialidase 1 produces alpha2,3-sialyllactose from lactose by desialylating fetuin exhibiting transsialidase activity, substrate specificities for lactose, fetuin and synthetic substrates, overview. The enzyme is able to sialylate asialofetuin. Sialylation pattern of the N-glycans on fetuin catalyzed by the trans-sialidases, overview; Trypanosoma congolense [Kim 2011]
- trans-sialidase preferentially transfers sialic acid from sialyl-glycoconjugates to the terminal beta-galactosyl residues in acceptor molecules; Trypanosoma cruzi [Arioka 2010]
- usage of a glucomacropeptide from milk; Glutamicibacter nicotianae, Erysipelothrix rhusiopathiae [Abrashev 2000]
- (N-glycolylneuraminic acid)(alpha2,3)Galbeta-p-nitrophenol + H2O -> (N-glycolylneuraminic acid)(alpha2,3)Gal + p-nitrophenol; Salmonella enterica subsp. enterica serovar Typhimurium, Streptococcus pneumoniae, Clostridium perfringens, Streptococcus sp. [Chokhawala 2007]
- (N-glycolylneuraminic acid)(alpha2,3)Galbeta-p-nitrophenol + H2O -> (N-glycolylneuraminic acid)(alpha2,3)Gal + p-nitrophenol (weak activity); Paenarthrobacter ureafaciens [Chokhawala 2007]
- (N-glycolylneuraminic acid)(alpha2,3)Galbeta-p-nitrophenol + H2O -> N-glycolylneuraminic acid + 4-nitrophenol + ?; Homo sapiens [Li 2011a]
- (N-glycolylneuraminic acid)(alpha2,6)Galbeta-p-nitrophenol + H2O -> (N-glycolylneuraminic acid)(alpha2,6)Gal + p-nitrophenol (low activity); Clostridium perfringens, Streptococcus sp. [Chokhawala 2007]
- (N-glycolylneuraminic acid)(alpha2,6)Galbeta-p-nitrophenol + H2O -> (N-glycolylneuraminic acid)(alpha2,6)Gal + p-nitrophenol (weak activity); Paenarthrobacter ureafaciens [Chokhawala 2007]
- (N-glycolylneuraminic acid)(alpha2,6)Galbeta-p-nitrophenol + H2O -> N-glycolylneuraminic acid + 4-nitrophenol + ?; Homo sapiens [Li 2011a]
- (N-glycolylneuraminic acid)(alpha2,6)GalNAcbeta-p-nitrophenol + H2O -> (N-glycolylneuraminic acid)(alpha2,6)GalNAc + p-nitrophenol (low activity); Clostridium perfringens, Streptococcus sp. [Chokhawala 2007]
- (N-glycolylneuraminic acid)(alpha2,6)GalNAcbeta-p-nitrophenol + H2O -> (N-glycolylneuraminic acid)(alpha2,6)GalNAc + p-nitrophenol (weak activity); Paenarthrobacter ureafaciens [Chokhawala 2007]
- (trifluoromethyl)umbelliferyl alpha-sialoside + H2O -> (trifluoromethyl)umbelliferone + sialic acid; Trypanosoma cruzi [Damager 2008]
- (trifluoromethyl)umbelliferyl alpha-sialoside + lactose -> (trifluoromethyl)umbelliferone + sialyllactose; Trypanosoma cruzi [Damager 2008]
- 2'-(4-methyl-umbelliferyl) alpha-D-N-acetylneuraminic acid + H2O -> 4-methyl-umbelliferol + alpha-D-N-acetylneuraminic acid; Homo sapiens [Li 2011a]
- 2'-(4-methyl-umbelliferyl) alpha-D-N-acetylneuraminic acid + H2O -> 4-methyl-umbelliferone + alpha-D-N-acetylneuraminic acid; Clostridium perfringens [Gattu 2017]
- 2'-(4-methylumbelliferyl) 9-O-acetyl-alpha-D-N-acetylneuraminic acid + H2O -> 4-methyl-umbelliferone + 9-O-acetyl-alpha-D-N-acetylneuraminic acid; Homo sapiens [Hunter 2018]
- 2'-(4-methylumbelliferyl) alpha-D-N-acetylneuraminic acid + H2O -> 4-methyl-umbelliferone + alpha-D-N-acetylneuraminic acid; Homo sapiens [Hunter 2018]
- 2'-(4-methylumbelliferyl) alpha-D-N-acetylneuraminic acid + H2O -> 4-methylumbelliferol + alpha-D-N-acetylneuraminic acid; Avian orthoavulavirus 1, Avian orthoavulavirus 1 Anhinga/US(FL)/44083/93 [Estevez 2011]
- 2'-(4-methylumbelliferyl) alpha-D-N-acetylneuraminic acid + H2O -> 4-methylumbelliferone + N-acetylneuraminic acid; Homo sapiens, Trypanosoma cruzi, Corynebacterium diphtheriae, Corynebacterium diphtheriae KCTC3075 [Arioka 2010, Kim 2010]
- 2'-(4-methylumbelliferyl)-alpha-D-N-acetylneuraminic acid + H2O -> 4-methyl-umbelliferone + alpha-D-N-acetylneuraminic acid; Homo sapiens [Hunter 2018]
- 2'-(4-methylumbelliferyl)-alpha-D-N-acetylneuraminic acid + H2O -> 4-methylumbelliferone + N-acetylneuraminic acid; Trypanosoma cruzi, Trypanosoma cruzi Y, Mus musculus, Pseudomonas aeruginosa, influenza A virus [Carvalho 2010, Seyrantepe 2010, Xu 2009, Hurt 2009]
- 2-(3-methoxyphenyl)-N-acetylneuraminic acid + H2O -> 3-methoxyphenol + N-acetylneuraminic acid; unidentified influenza virus, Homo sapiens [Arora 1986, Thomas 1979]
- 2-(4-methylumbelliferyl)-alpha-D-N-acetylneuraminic acid + H2O -> 4-methylumbelliferol + alpha-D-N-acetylneuraminic acid; Trichomonas vaginalis, Arthrobacter sp., Clostridium perfringens, Paenarthrobacter ureafaciens, Vibrio cholerae serotype O1, Corynebacterium diphtheriae, Corynebacterium ulcerans, Paeniclostridium sordellii, Glutamicibacter nicotianae, Streptococcus sp., Clostridium chauvoei, Pasteurella multocida, Micromonospora viridifaciens, Erysipelothrix rhusiopathiae, Paeniclostridium sordellii G12, influenza A virus, Trypanosoma cruzi [Abrashev 2000, de Barros 2003, Ryu 2008, Neres 2009, Ryu 2009, Abed 2009]
- 2-(4-methylumbelliferyl)-alpha-D-N-acetylneuraminic acid + H2O -> 4-methylumbelliferol + alpha-D-N-acetylneuraminic acid (synthetic, fluorogenic substrate); Human respirovirus 1 [Wang 2001]
- 2-(4-methylumbelliferyl)-alpha-D-N-acetylneuraminic acid + H2O -> 4-methylumbelliferone + alpha-D-N-acetylneuraminic acid; influenza A virus [Tecle 2007]
- 2-(4-methylumbelliferyl)-alpha-D-N-acetylneuraminic acid + H2O -> 4-methylumbelliferone + N-acetyl-alpha-D-neuraminic acid; Salmonella enterica subsp. enterica serovar Typhimurium, Clostridium perfringens, Vibrio cholerae serotype O1 [Takada 2006]
- 2-(4-methylumbelliferyl)-alpha-D-N-acetylneuraminic acid + H2O -> 4-methylumbelliferone + N-acetylneuraminic acid; unidentified influenza virus, unidentified influenza virus H5N1 [Yongkiettrakul 2009, Collins 2008]
- 2-(4-nitrophenyl)-alpha-D-N-acetylneuraminic acid + H2O -> 4-nitrophenol + alpha-D-N-acetylneuraminic acid; Trichomonas vaginalis, Arthrobacter sp., Clostridium perfringens, Paenarthrobacter ureafaciens, Vibrio cholerae serotype O1, Corynebacterium diphtheriae, Corynebacterium ulcerans, Paeniclostridium sordellii, Glutamicibacter nicotianae, Streptococcus sp., Clostridium chauvoei, Pasteurella multocida, Micromonospora viridifaciens, Erysipelothrix rhusiopathiae, Paeniclostridium sordellii G12 [Abrashev 2000]
- 2-chloro-5-(4-methoxyspiro(1,2-dioxetane-3,29-(5-chloro)tricyclo[3.3.1.13,7]decan)-4-yl-phenyl-5-acetamido-3,5-dideoxy-alpha-D-glycero-D-galacto-2-nonulopyranoside)onate + H2O -> ?; Streptococcus pneumoniae, Paenarthrobacter ureafaciens, Vibrio cholerae serotype O1, influenza A virus, Streptococcus pneumoniae IID553 [Nishikawa 2012]
- 2-deoxy-2,3-dehydro-N-acetylneuraminic acid + H2O -> N-acetylneuraminic acid (product: reaction deduced from crystal structures and confirmed by NMR study); Clostridium perfringens [Newstead 2008]
- 2-O-(3-methoxyphenyl)neuraminic acid + H2O -> ?; Clostridium perfringens [Bouwstra 1987]
- 3'-siallyllactose + H2O <=> sialic acid + lactose; Bacteroides fragilis, Bacteroides fragilis NCTC 9343 [Guo 2018]
- 3'-sialyllactose + Galp(beta1,2)[Galp(beta1,3)]Gal -> ?; Trypanosoma cruzi [Agusti 2007]
- 3'-sialyllactose + Galp(beta1,2)[Galp(beta1,3)]GalOBn -> ?; Trypanosoma cruzi [Agusti 2007]
- 3'-sialyllactose + Galp(beta1,2)[Galp(beta1,3)]Galol -> ?; Trypanosoma cruzi [Agusti 2007]
- 3'-sialyllactose + Galp(beta1,2)[Galp(beta1,3)]Galp(beta1,6)[Galf(beta1,4)]GlcNAc -> lactose + Neu5Ac(alpha2,3)[Galp(beta1,2)]Galp(beta1,6)[Galf(beta1,4)]GlcNAc; Trypanosoma cruzi [Agusti 2007]
- 3'-sialyllactose + Galp(beta1,2)[Galp(beta1,3)]Galp(beta1,6)[Galf(beta1,4)]GlcNAcOBn -> lactose + Neu5Ac(alpha2,3)[Galp(beta1,2)]Galp(beta1,6)[Galf(beta1,4)]GlcNAcOBn; Trypanosoma cruzi [Agusti 2007]
- 3'-sialyllactose + Galp(beta1,2)[Galp(beta1,3)]Galp(beta1,6)[Galf(beta1,4)]GlcNAcol -> lactose + Neu5Ac(alpha2,3)[Galp(beta1,2)]Galp(beta1,6)[Galf(beta1,4)]GlcNAcol; Trypanosoma cruzi [Agusti 2007]
- 3'-sialyllactose + Galp(beta1,2)Galf(beta1,4)GlcNAc -> ?; Trypanosoma cruzi [Agusti 2007]
- 3'-sialyllactose + Galp(beta1,2)Galf(beta1,4)GlcNAcOBn -> ?; Trypanosoma cruzi [Agusti 2007]
- 3'-sialyllactose + Galp(beta1,2)Galf(beta1,4)GlcNAcol -> ?; Trypanosoma cruzi [Agusti 2007]
- 3'-sialyllactose + Galp(beta1,3)Galp(beta1,6)[Galf(beta1,4)]GlcNAc -> ?; Trypanosoma cruzi [Agusti 2007]
- 3'-sialyllactose + Galp(beta1,3)Galp(beta1,6)[Galf(beta1,4)]GlcNAcOBn -> ?; Trypanosoma cruzi [Agusti 2007]
- 3'-sialyllactose + Galp(beta1,3)Galp(beta1,6)[Galf(beta1,4)]GlcNAcol -> ?; Trypanosoma cruzi [Agusti 2007]
- 3'-sialyllactose + Galp(beta1,6)[Galf(beta1,4)]GlcNA -> ?; Trypanosoma cruzi [Agusti 2007]
- 3'-sialyllactose + Galp(beta1,6)[Galf(beta1,4)]GlcNAc -> ?; Trypanosoma cruzi [Agusti 2007]
- 3'-sialyllactose + Galp(beta1,6)[Galf(beta1,4)]GlcNAcol -> ?; Trypanosoma cruzi [Agusti 2007]
- 3'-sialyllactose + Galp(beta1,6)GlcNAc -> ?; Trypanosoma cruzi [Agusti 2007]
- 3'-sialyllactose + Galp(beta1,6)GlcNAcOBn -> ?; Trypanosoma cruzi [Agusti 2007]
- 3'-sialyllactose + Galp(beta1,6)GlcNAcol -> ?; Trypanosoma cruzi [Agusti 2007]
- 3'-sialyllactose + H2O -> sialic acid + ?; Oryzias latipes [Shiozaki 2014]
- 3'-sialyllactose + H2O -> sialic acid + lactose; Trypanosoma rangeli, Oreochromis niloticus, Clostridium perfringens [Zeuner 2014, Chigwechokha 2014, Gattu 2017]
- 3'-sialyllactose + mucin oligosaccharide -> ?; Trypanosoma cruzi [Agusti 2007]
- 4-methylumbelliferyl alpha-2-oxo-3-deoxynononic acid + H2O -> ? (preferred substrate); Aspergillus fumigatus, Aspergillus fumigatus Af293 [Yeung 2013]
- 4-methylumbelliferyl alpha-D-N-acetylneuraminic acid + H2O -> 4-methylumbelliferol + alpha-D-N-acetylneuraminic acid; Homo sapiens, Aspergillus fumigatus, Aspergillus fumigatus Af293 [Sandbhor 2011, Albohy 2010, Warwas 2010]
- 4-methylumbelliferyl alpha-D-N-acetylneuraminic acid + H2O -> 4-methylumbelliferone + alpha-D-N-acetylneuraminic acid; Bos taurus, Bifidobacterium bifidum, Bifidobacterium bifidum JCM1254, influenza A virus H1N1, influenza A virus H5N1, influenza A virus H1N1 pdm09 [Verheijen 1982, Ashida 2018, Du 2018, Lloren 2019, Prevato 2015, Pokorna 2018]
- 4-methylumbelliferyl alpha-D-N-acetylneuraminic acid + H2O -> 4-methylumbelliferone + alpha-D-N-acetylneuraminic acid (about 1% activity compared to ganglioside GD3); Homo sapiens [Hata 2015]
- 4-methylumbelliferyl alpha-D-N-acetylneuraminic acid + H2O -> 4-methylumbelliferone + N-acetylneuraminic acid; Clostridium perfringens, Vibrio cholerae serotype O1, Bacteroides thetaiotaomicron [Nguyen 2010, Park 2013]
- 4-methylumbelliferyl alpha-D-N-acetylneuraminic acid + H2O -> ?; Aspergillus fumigatus, Aspergillus fumigatus Af293 [Yeung 2013]
- 4-methylumbelliferyl alpha-N-acetylneuraminic acid + H2O -> 4-methylumbelliferone + alpha-N-acetylneuraminic acid; Homo sapiens [Paolini 2017]
- 4-methylumbelliferyl alpha-NeuAc + H2O -> 4-methylumbelliferone + alpha-neuAc; Homo sapiens [Tringali 2004]
- 4-methylumbelliferyl alpha-sialoside + H2O -> ? (48.9% activity compared to alpha(2-6)-sialyllactose); Corynebacterium diphtheriae, Corynebacterium diphtheriae KCTC3075 [Kim 2010]
- 4-methylumbelliferyl D-N-acetylneuraminyl-alpha-(2->3)-D-galactopyranoside + H2O -> 4-methylumbelliferol + N-acetylneuraminate + 4-methylumbelliferyl alpha-D-galactopyranoside (preference for the alpha2-3 isomer of 4-methylumbelliferyl alpha-D-N-acetylneuraminylgalactopyranoside); Aspergillus fumigatus, Aspergillus fumigatus Af293 [Warwas 2010]
- 4-methylumbelliferyl N-acetyl-alpha-D-neuraminic acid + H2O -> ? (highest activity); Bacteroides fragilis [Guo 2018]
- 4-methylumbelliferyl N-acetylneuraminic acid + H2O -> 4-methylumbelliferone + N-acetylneuraminic acid; unidentified influenza virus, unidentified influenza virus A/Quebec/144147/09 [Tu 2018]
- 4-methylumbelliferyl-3-deoxy-D-glycero-D-galacto-2-nonulosonic acid + H2O -> ?; Sphingobacterium multivorum [Terada 1997]
- 4-methylumbelliferyl-3-deoxy-D-glycero-D-galactononulosonic acid + H2O -> 4-methylumbelliferone + 3-deoxy-D-glycero-D-galactononulosonic acid; Sphingobacterium multivorum [Terada 1997]
- 4-methylumbelliferyl-alpha-D-N-acetylneuraminic acid + H2O -> 4-methylumbelliferol + alpha-D-N-acetylneuraminic acid; Crassostrea virginica, Homo sapiens, Cricetulus griseus, Patiria pectinifera, influenza A virus, Mus musculus, Avian orthoavulavirus 1, Avian orthoavulavirus 1 Kansas, Entamoeba histolytica, Trypanosoma cruzi, Trypanosoma evansi [Inoue 2001, Wang 2004, Burg 2001, Iriyama 2000, Johansson 2003, Papini 2004, Ferreira 2004, Nok 2003a, Amaya 2004, Nok 2003b]
- 4-methylumbelliferyl-alpha-D-N-acetylneuraminic acid + H2O -> 4-methylumbelliferol + alpha-D-N-acetylneuraminic acid (isozyme Neu-1 and Neu-3); Mus musculus [Wang 2004]
- 4-methylumbelliferyl-alpha-D-N-acetylneuraminic acid + H2O -> 4-methylumbelliferone + alpha-D-N-acetylneuraminic acid; Salmonella enterica subsp. enterica serovar Typhimurium str. LT2, Sus scrofa, Clostridium chauvoei, Clostridium chauvoei NC08596, Homo sapiens [Hoyer 1991, Kobayashi 2000, Heuermann 1991, Monti 2004, Ha 2005]
- 4-methylumbelliferyl-alpha-D-N-acetylneuraminic acid + H2O -> 4-methylumbelliferone + N-acetylneuraminic acid; Actinomyces viscosus, Homo sapiens, Asterias rubens, Murine respirovirus, Rattus norvegicus, Oryctolagus cuniculus, unidentified influenza virus, Clostridium perfringens, H7N9 subtype, H7N9 subtype A/Shanghai/1/2013, H7N9 subtype A/Anhui/1/2013, Oryzias latipes, Oreochromis niloticus, influenza A virus, influenza A virus H7N7, Treponema denticola, Treponema denticola ATCC 35405, Paenarthrobacter ureafaciens, influenza B virus, influenza A virus H3N2 [Teufel 1989, Schauer 1989, Lieser 1989, Barnes 1987, Baricos 1986, Chen 1994, Ha 2004, Ryu 2010, Magesh 2009, Bonten 2009, Kim 2014, Wu 2013, Shiozaki 2014, Chigwechokha 2014, Albohy 2015, Cross 2012, Halbherr 2015, Baek 2015, Kurniyati 2013, Bonardi 2014a, Yang 2014, Bonardi 2014b, Mozzi 2012, Sultana 2014]
- 4-nitrophenyl acetate + H2O -> 4-nitrophenol + acetate; Bifidobacterium bifidum, Bifidobacterium bifidum JCM1254 [Ashida 2018]
- 4-nitrophenyl alpha-D-N-acetylneuraminic acid + H2O -> 4-nitrophenol + N-acetylneuraminic acid; Bacteroides thetaiotaomicron [Park 2013]
- 4-nitrophenyl alpha-D-N-acetylneuraminic acid + H2O -> ?; Photobacterium damselae [Cheng 2010]
- 4-nitrophenyl alpha-sialoside + H2O -> 4-nitrophenol + sialic acid; Trypanosoma cruzi [Damager 2008]
- 4-nitrophenyl alpha-sialoside + H2O -> ? (65.5% activity compared to alpha(2-6)-sialyllactose); Corynebacterium diphtheriae, Corynebacterium diphtheriae KCTC3075 [Kim 2010]
- 4-nitrophenyl alpha-sialoside + lactose -> 4-nitrophenol + sialyllactose; Trypanosoma cruzi [Damager 2008]

Enzyme: EC 3.2.1.18: exo-alpha-sialidase.

References:
[Teufel 1989] Teufel, M.; Roggentin, P.; Schauer, R. Properties of sialidase isolated from Actinomyces viscosus DSM 43798 (1989), Biol. Chem. Hoppe-Seyler, 370, 435-443.
[Schauer 1989] Schauer, R.; Wember, M. Isolation and characterization of a sialidase from the starfish Asterias rubens (1989), Biol. Chem. Hoppe-Seyler, 370, 183-190.
[Lieser 1989] Lieser, M.; Harms, E.; Kern, H.; Bach, G.; Cantz, M. Ganglioside GM3 sialidase activity in fibroblasts of normal individuals and of patients with sialidosis and mucolipidosis IV (1989), Biochem. J., 260, 69-74.
[Barnes 1987] Barnes, J.A.; Allan T.M. Characterization of Sendai virus neuraminidase activity (1987), Enzyme Microb. Technol., 6, 553-558.
[Bouwstra 1987] Bouwstra, J.B.; Deyl, C.M.; Vliegenthart, J.F.G. Purification and kinetic properties of sialidase from Clostridium perfringens (1987), Biol. Chem. Hoppe-Seyler, 368, 269-275.
[Arora 1986] Arora, D.J.S.; Gabriel, L.F. Characterization of influenza virus neuraminidase with haemagglutinin activity and its comparison with that of viral neuraminidase (1986), Biochim. Biophys. Acta, 884, 73-83.
[Baricos 1986] Baricos, W.H.; Cortez-Schwartz, S.; Shah, S.V. Renal neuraminidase: characterization in normal rat kidney and measurement in experimentally induced nephrotic syndrome (1986), Biochem. J., 239, 705-710.
[Verheijen 1982] Verheijen, F.; Brossmer, R.; Galjaard, H. Purification of acid beta-galactosidase and acid neuraminidase from bovine testis: evidence for an enzyme complex (1982), Biochem. Biophys. Res. Commun., 108, 868-875.
[Thomas 1979] Thomas, G.H.; Reynolds, L.W.; Miller, C.S. Characterization of neuraminidase activity of cultured human fibroblasts (1979), Biochim. Biophys. Acta, 568, 39-48.
[Chen 1994] Chen, X.G.; Nagai, T.; Yamada, H. Sialidase in rabbit blood (1994), Eur. J. Biochem., 221, 655-664.
[Terada 1997] Terada, T.; Kitajima, K.; Inoue, S.; Wilson, J.C.; Norton, A.K.; Kong, D.C.M.; Thomson, R.J.; von Itzstein, M.; Inoue, Y. Catalysis by a new sialidase, deaminoneuraminic acid residue-cleaving enzyme (KDNase Sm), initially forms a less stable alpha-anomer of 3-deoxy-D-glycero-D-galacto-nonulosonic acid and is strongly inhibited by the transition state analogue, 2-deoxy-2,3-didehydro-D-glycero-D-galacto-2-nonulopyranosonic acid, but not by 2-deoxy-2,3-didehydro-N-acetylneuraminic acid (1997), J. Biol. Chem., 272, 5452-5456.
[Hoyer 1991] Hoyer, L.L.; Roggentin, P.; Schauer, R.; Vimr, E.R. Purification and properties of cloned Salmonella typhimurium LT2 sialidase with virus-typical kinetic preference for sialyl alpha2-3 linkages (1991), J. Biochem., 110, 462-467.
[Kobayashi 2000] Kobayashi, T.; Ito, M.; Ikeda, K.; Tannaka, K.; Saito, M. Purification and characterization of a membrane-bound sialidase from pig liver (2000), J. Biochem., 127, 569-575.
[Heuermann 1991] Heuermann, D.; Roggentin, P.; Kleineidam, R.G.; Schauer, R. Purification and characterization of a sialidase from Clostridium chauvoei NC08596 (1991), Glycoconj. J., 8, 95-101.
[Inoue 2001] Inoue, S.; Lin, S.L.; Inoue, Y.; Groves, D.R.; Thomson, R.J.; von Itzstein, M.; Pavlova, N.V.; Li, S.C.; Li, Y.T. A unique sialidase that cleaves the Neu5Gcalpha2->5-OglycolylNeu5Gc linkage: comparison of its specificity with that of three microbial sialidases toward four sialic acid dimers (2001), Biochem. Biophys. Res. Commun., 280, 104-109.
[Wang 2004] Wang, P.; Zhang, J.; Bian, H.; Wu, P.; Kuvelkar, R.; Kung, T.T.; Crawley, Y.; Egan, R.W.; Billah, M.M. Induction of lysosomal and plasma membrane-bound sialidases in human T-cells via T-cell receptor (2004), Biochem. J., 380, 425-433.
[Burg 2001] Burg, M.; Muthing, J. Characterization of cytosolic sialidase from Chinese hamster ovary cells: part I: cloning and expression of soluble sialidase in Escherichia coli (2001), Carbohydr. Res., 330, 335-346.
[Iriyama 2000] Iriyama, N.; Takeuchi, N.; Shiraishi, T.; Izumi, K.; Sawada, M.T.; Takahashi, N.; Furuhata, K.; Ogura, H.; Uda, Y. Enzymatic properties of sialidase from the ovary of the starfish, Asterina pectinifera (2000), Comp. Biochem. Physiol. B, 126, 561-569.
[Abrashev 2000] Abrashev, I.; Dulguerova, G. Neuraminidases (sialidases) from bacterial origin (2000), Exp. Pathol. Parasitol., 4, 35-40.
[de Barros 2003] de Barros, J.F., Jr.; Sales Alviano, D.; da Silva, M.H.; Dutra Wigg, M.; Sales Alviano, C.; Schauer, R.; dos Santos Silva Couceiro, J.N. Characterization of sialidase from an influenza A (H3N2) virus strain: kinetic parameters and substrate specificity (2003), Intervirology, 46, 199-206.
[Johansson 2003] Johansson, B.E.; Brett, I.C. Variation in the divalent cation requirements of influenza A virus N2 neuraminidases (2003), J. Biochem., 134, 345-352.
[Papini 2004] Papini, N.; Anastasia, L.; Tringali, C.; Croci, G.; Bresciani, R.; Yamaguchi, K.; Miyagi, T.; Preti, A.; Prinetti, A.; Prioni, S.; Sonnino, S.; Tettamanti, G.; Venerando, B.; Monti, E. The plasma membrane-associated sialidase MmNEU3 modifies the ganglioside pattern of adjacent cells supporting its involvement in cell-to-cell interactions (2004), J. Biol. Chem., 279, 16989-16995.
[Ferreira 2004] Ferreira, L.; Munoz-Barroso, I.; Marcos, F.; Shnyrov, V.L.; Villar, E. Sialidase, receptor-binding and fusion-promotion activities of Newcastle disease virus haemagglutinin-neuraminidase glycoprotein: a mutational and kinetic study (2004), J. Gen. Virol., 85, 1981-1988.
[Wang 2001] Wang, Z.M.; Tong, L.L.; Grant, D.; Cihlar, T. Expression and characterization of soluble human parainfluenza virus type 1 hemagglutinin-neuraminidase glycoprotein (2001), J. Virol. Methods, 98, 53-61.
[Nok 2003a] Nok, A.J.; Rivera, W. Characterization of sialidase from Entamoaeba hystolitica and possible pathogenic role in amebiasis (2003), Parasitol. Res., 89, 302-307.
[Amaya 2004] Amaya, M.F.; Watts, A.G.; Damager, I.; Wehenkel, A.; Nguyen, T.; Buschiazzo, A.; Paris, G.; Frasch, A.C.; Withers, S.G.; Alzari, P.M. Structural insights into the catalytic mechanism of Trypanosoma cruzi trans-sialidase (2004), Structure, 12, 775-784.
[Nok 2003b] Nok, A.J.; Nzelibe, H.C.; Yako, S.K. Trypanosoma evansi sialidase: surface localization, properties and hydrolysis of ghost red blood cells and brain cells-implications in trypanosomiasis (2003), Z. Naturforsch. C, 58, 594-601.
[Monti 2004] Monti, E.; Bassi, M.T.; Bresciani, R.; Civini, S.; Croci, G.L.; Papini, N.; Riboni, M.; Zanchetti, G.; Ballabio, A.; Preti, A.; Tettamanti, G.; Venerando, B.; Borsani, G. Molecular cloning and characterization of NEU4, the fourth member of the human sialidase gene family (2004), Genomics, 83, 445-453.
[Tringali 2004] Tringali, C.; Papini, N.; Fusi, P.; Croci, G.; Borsani, G.; Preti, A.; Tortora, P.; Tettamanti, G.; Venerando, B.; Monti, E. Properties of recombinant human cytosolic sialidase HsNEU2: The enzyme hydrolyzes monomerically dispersed GM1 ganglioside molecules (2004), J. Biol. Chem., 279, 3169-3179.
[Ha 2005] Ha, K.; Cho, S.; Kang, S.; Kim, Y.; Kim, J.; Kim, C. Cloning of human liver cytosolic sialidase from genomic DNA using splicing by overlap extension and its characterization (2005), J. Microbiol. Biotechnol., 15, 722-727.
[Ha 2004] Ha, K.T.; Lee, Y.C.; Cho, S.H.; Kim, J.K.; Kim, C.H. Molecular characterization of membrane type and ganglioside-specific sialidase (Neu3) expressed in E. coli (2004), Mol. Cell, 17, 267-273.
[Tecle 2007] Tecle, T.; White, M.R.; Crouch, E.C.; Hartshorn, K.L. Inhibition of influenza viral neuraminidase activity by collectins (2007), Arch. Virol., 152, 1731-1742.
[Agusti 2007] Agusti, R.; Giorgi, M.E.; Mendoza, V.M.; Gallo-Rodriguez, C.; de Lederkremer, R.M. Comparative rates of sialylation by recombinant trans-sialidase and inhibitor properties of synthetic oligosaccharides from Trypanosoma cruzi mucins-containing galactofuranose and galactopyranose (2007), Bioorg. Med. Chem., 15, 2611-2616.
[Takada 2006] Takada, K.; Hamada, T.; Hirota, H.; Nakao, Y.; Matsunaga, S.; van Soest, R.W.; Fusetani, N. Asteropine A, a sialidase-inhibiting conotoxin-like peptide from the marine sponge Asteropus simplex (2006), Chem. Biol., 13, 569-574.
[Chokhawala 2007] Chokhawala, H.A.; Yu, H.; Chen, X. High-throughput substrate specificity studies of sialidases by using chemoenzymatically synthesized sialoside libraries (2007), ChemBioChem, 8, 194-201.
[Damager 2008] Damager, I.; Buchini, S.; Amaya, M.F.; Buschiazzo, A.; Alzari, P.; Frasch, A.C.; Watts, A.; Withers, S.G. Kinetic and mechanistic analysis of Trypanosoma cruzi trans-sialidase reveals a classical ping-pong mechanism with acid/base catalysis (2008), Biochemistry, 47, 3507-3512.
[Ryu 2008] Ryu, Y.B.; Curtis-Long, M.J.; Kim, J.H.; Jeong, S.H.; Yang, M.S.; Lee, K.W.; Lee, W.S.; Park, K.H. Pterocarpans and flavanones from Sophora flavescens displaying potent neuraminidase inhibition (2008), Bioorg. Med. Chem. Lett., 18, 6046-6049.
[Neres 2009] Neres, J.; Brewer, M.L.; Ratier, L.; Botti, H.; Buschiazzo, A.; Edwards, P.N.; Mortenson, P.N.; Charlton, M.H.; Alzari, P.M.; Frasch, A.C.; Bryce, R.A.; Douglas, K.T. Discovery of novel inhibitors of Trypanosoma cruzi trans-sialidase from in silico screening (2009), Bioorg. Med. Chem. Lett., 19, 589-596.
[Ryu 2009] Ryu, Y.B.; Curtis-Long, M.J.; Lee, J.W.; Kim, J.H.; Kim, J.Y.; Kang, K.Y.; Lee, W.S.; Park, K.H. Characteristic of neuraminidase inhibitory xanthones from Cudrania tricuspidata (2009), Bioorg. Med. Chem., 17, 2744-2750.
[Newstead 2008] Newstead, S.L.; Potter, J.A.; Wilson, J.C.; Xu, G.; Chien, C.H.; Watts, A.G.; Withers, S.G.; Taylor, G.L. The structure of Clostridium perfringens NanI sialidase and its catalytic intermediates (2008), J. Biol. Chem., 283, 9080-9088.
[Abed 2009] Abed, Y.; Baz, M.; Boivin, G. A novel neuraminidase deletion mutation conferring resistance to oseltamivir in clinical influenza A/H3N2 virus (2009), J. Infect. Dis., 199, 180-183.
[Yongkiettrakul 2009] Yongkiettrakul, S.; Boonyapakron, K.; Jongkaewwattana, A.; Wanitchang, A.; Leartsakulpanich, U.; Chitnumsub, P.; Eurwilaichitr, L.; Yuthavong, Y. Avian influenza A/H5N1 neuraminidase expressed in yeast with a functional head domain (2009), J. Virol. Methods, 156, 44-51.
[Collins 2008] Collins, P.J.; Haire, L.F.; Lin, Y.P.; Liu, J.; Russell, R.J.; Walker, P.A.; Skehel, J.J.; Martin, S.R.; Hay, A.J.; Gamblin, S.J. Crystal structures of oseltamivir-resistant influenza virus neuraminidase mutants (2008), Nature, 453, 1258-1261.
[Ryu 2010] Ryu, Y.B.; Kim, J.H.; Park, S.J.; Chang, J.S.; Rho, M.C.; Bae, K.H.; Park, K.H.; Lee, W.S. Inhibition of neuraminidase activity by polyphenol compounds isolated from the roots of Glycyrrhiza uralensis (2010), Bioorg. Med. Chem. Lett., 20, 971-974.
[Magesh 2009] Magesh, S.; Savita, V.; Moriya, S.; Suzuki, T.; Miyagi, T.; Ishida, H.; Kiso, M. Human sialidase inhibitors: design, synthesis, and biological evaluation of 4-acetamido-5-acylamido-2-fluoro benzoic acids (2009), Bioorg. Med. Chem., 17, 4595-4603.
[Arioka 2010] Arioka, S.; Sakagami, M.; Uematsu, R.; Yamaguchi, H.; Togame, H.; Takemoto, H.; Hinou, H.; Nishimura, S. Potent inhibitor scaffold against Trypanosoma cruzi trans-sialidase (2010), Bioorg. Med. Chem., 18, 1633-1640.
[Carvalho 2010] Carvalho, I.; Andrade, P.; Campo, V.L.; Guedes, P.M.; Sesti-Costa, R.; Silva, J.S.; Schenkman, S.; Dedola, S.; Hill, L.; Rejzek, M.; Nepogodiev, S.A.; Field, R.A. Click chemistry synthesis of a library of 1,2,3-triazole-substituted galactose derivatives and their evaluation against Trypanosoma cruzi and its cell surface trans-sialidase (2010), Bioorg. Med. Chem., 18, 2412-2427.
[Nguyen 2010] Nguyen, P.H.; Nguyen, T.N.; Kang, K.W.; Ndinteh, D.T.; Mbafor, J.T.; Kim, Y.R.; Oh, W.K. Prenylated pterocarpans as bacterial neuraminidase inhibitors (2010), Bioorg. Med. Chem., 18, 3335-3344.
[Cheng 2010] Cheng, J.; Huang, S.; Yu, H.; Li, Y.; Lau, K.; Chen, X. Trans-sialidase activity of Photobacterium damsela alpha2,6-sialyltransferase and its application in the synthesis of sialosides (2010), Glycobiology, 20, 260-268.
[Kim 2010] Kim, S.; Oh, D.B.; Kwon, O.; Kang, H.A. Identification and functional characterization of the NanH extracellular sialidase from Corynebacterium diphtheriae (2010), J. Biochem., 147, 523-533.
[Bonten 2009] Bonten, E.J.; Campos, Y.; Zaitsev, V.; Nourse, A.; Waddell, B.; Lewis, W.; Taylor, G.; dAzzo, A. Heterodimerization of the sialidase NEU1 with the chaperone protective protein/cathepsin A prevents its premature oligomerization (2009), J. Biol. Chem., 284, 28430-28441.
[Seyrantepe 2010] Seyrantepe, V.; Iannello, A.; Liang, F.; Kanshin, E.; Jayanth, P.; Samarani, S.; Szewczuk, M.R.; Ahmad, A.; Pshezhetsky, A.V. Regulation of phagocytosis in macrophages by neuraminidase 1 (2010), J. Biol. Chem., 285, 206-215.
[Xu 2009] Xu, G.; Ryan, C.; Kiefel, M.J.; Wilson, J.C.; Taylor, G.L. Structural studies on the Pseudomonas aeruginosa sialidase-like enzyme PA2794 suggest substrate and mechanistic variations (2009), J. Mol. Biol., 386, 828-840.
[Hurt 2009] Hurt, A.C.; Holien, J.K.; Parker, M.; Kelso, A.; Barr, I.G. Zanamivir-resistant influenza viruses with a novel neuraminidase mutation (2009), J. Virol., 83, 10366-10373.
[Kim 2011] Kim, S.; Oh, D.B.; Kang, H.A.; Kwon, O. Features and applications of bacterial sialidases (2011), Appl. Microbiol. Biotechnol., 91, 1-15.
[Sandbhor 2011] Sandbhor, M.S.; Soya, N.; Albohy, A.; Zheng, R.B.; Cartmell, J.; Bundle, D.R.; Klassen, J.S.; Cairo, C.W. Substrate recognition of the membrane-associated sialidase NEU3 requires a hydrophobic aglycone (2011), Biochemistry, 50, 6753-6762.
[Albohy 2010] Albohy, A.; Li, M.D.; Zheng, R.B.; Zou, C.; Cairo, C.W. Insight into substrate recognition and catalysis by the human neuraminidase 3 (NEU3) through molecular modeling and site-directed mutagenesis (2010), Glycobiology, 20, 1127-1138.
[Warwas 2010] Warwas, M.L.; Yeung, J.H.; Indurugalla, D.; Mooers, A.O.; Bennet, A.J.; Moore, M.M. Cloning and characterization of a sialidase from the filamentous fungus, Aspergillus fumigatus (2010), Glycoconj. J., 27, 533-548.
[Estevez 2011] Estevez, C.; King, D.J.; Luo, M.; Yu, Q. A single amino acid substitution in the haemagglutinin-neuraminidase protein of Newcastle disease virus results in increased fusion promotion and decreased neuraminidase activities without changes in virus pathotype (2011), J. Gen. Virol., 92, 544-551.
[Li 2011a] Li, Y.; Cao, H.; Yu, H.; Chen, Y.; Lau, K.; Qu, J.; Thon, V.; Sugiarto, G.; Chen, X. Identifying selective inhibitors against the human cytosolic sialidase NEU2 by substrate specificity studies (2011), Mol. Biosyst., 7, 1060-1072.
[Yeung 2013] Yeung, J.H.; Telford, J.C.; Shidmoossavee, F.S.; Bennet, A.J.; Taylor, G.L.; Moore, M.M. Kinetic and structural evaluation of selected active site mutants of the Aspergillus fumigatus KDNase (sialidase) (2013), Biochemistry, 52, 9177-9186.
[Park 2013] Park, K.H.; Kim, M.G.; Ahn, H.J.; Lee, D.H.; Kim, J.H.; Kim, Y.W.; Woo, E.J. Structural and biochemical characterization of the broad substrate specificity of Bacteroides thetaiotaomicron commensal sialidase (2013), Biochim. Biophys. Acta, 1834, 1510-1519.
[Kim 2014] Kim, J.H.; Ryu, Y.B.; Lee, W.S.; Kim, Y.H. Neuraminidase inhibitory activities of quaternary isoquinoline alkaloids from Corydalis turtschaninovii rhizome (2014), Bioorg. Med. Chem., 22, 6047-6052.
[Wu 2013] Wu, Y.; Bi, Y.; Vavricka, C.J.; Sun, X.; Zhang, Y.; Gao, F.; Zhao, M.; Xiao, H.; Qin, C.; He, J.; Liu, W.; Yan, J.; Qi, J.; Gao, G.F. Characterization of two distinct neuraminidases from avian-origin human-infecting H7N9 influenza viruses (2013), Cell Res., 23, 1347-1355.
[Zeuner 2014] Zeuner, B.; Luo, J.; Nyffenegger, C.; Aumala, V.; Mikkelsen, J.D.; Meyer, A.S. Optimizing the biocatalytic productivity of an engineered sialidase from Trypanosoma rangeli for 3-sialyllactose production (2014), Enzyme Microb. Technol., 55, 85-93.
[Shiozaki 2014] Shiozaki, K.; Ryuzono, S.; Matsushita, N.; Ikeda, A.; Takeshita, K.; Chigwechokha, P.K.; Komatsu, M.; Miyagi, T. Molecular cloning and biochemical characterization of medaka (Oryzias latipes) lysosomal neu4 sialidase (2014), Fish Physiol. Biochem., 40, 1461-1472.
[Chigwechokha 2014] Chigwechokha, P.K.; Komatsu, M.; Itakura, T.; Shiozaki, K. Nile Tilapia Neu3 sialidases: molecular cloning, functional characterization and expression in Oreochromis niloticus (2014), Gene, 552, 155-164.
[Albohy 2015] Albohy, A.; Richards, M.R.; Cairo, C.W. Mapping substrate interactions of the human membrane-associated neuraminidase, NEU3, using STD NMR (2015), Glycobiology, 25, 284-293.
[Cross 2012] Cross, A.S.; Hyun, S.W.; Miranda-Ribera, A.; Feng, C.; Liu, A.; Nguyen, C.; Zhang, L.; Luzina, I.G.; Atamas, S.P.; Twaddell, W.S.; Guang, W.; Lillehoj, E.P.; Puche, A.C.; Huang, W.; Wang, L.X.; Passaniti, A.; Goldblum, S.E. NEU1 and NEU3 sialidase activity expressed in human lung microvascular endothelia: NEU1 restrains endothelial cell migration, whereas NEU3 does not (2012), J. Biol. Chem., 287, 15966-15980.
[Bueren-Calabuig 2014] Bueren-Calabuig, J.A.; Pierdominici-Sottile, G.; Roitberg, A.E. Unraveling the differences of the hydrolytic activity of Trypanosoma cruzi trans-sialidase and Trypanosoma rangeli sialidase: a quantum mechanics-molecular mechanics modeling study (2014), J. Phys. Chem. B, 118, 5807-5816.
[Halbherr 2015] Halbherr, S.J.; Ludersdorfer, T.H.; Ricklin, M.; Locher, S.; Berger Rentsch, M.; Summerfield, A.; Zimmer, G. Biological and protective properties of immune sera directed to influenza virus neuraminidase (2015), J. Virol., 89, 1550-1563.
[Baek 2015] Baek, Y.H.; Song, M.S.; Lee, E.Y.; Kim, Y.I.; Kim, E.H.; Park, S.J.; Park, K.J.; Kwon, H.I.; Pascua, P.N.; Lim, G.J.; Kim, S.; Yoon, S.W.; Kim, M.H.; Webby, R.J.; Choi, Y.K. Profiling and characterization of potentially multidrug-resistant influenza neuraminidase 1 (N1) strains against neuraminidase inhibitors (2015), J. Virol., 89, 287-299.
[Kurniyati 2013] Kurniyati, K.; Zhang, W.; Zhang, K.; Li, C. A surface-exposed neuraminidase affects complement resistance and virulence of the oral spirochaete Treponema denticola (2013), Mol. Microbiol., 89, 842-856.
[Nishikawa 2012] Nishikawa, T.; Shimizu, K.; Tanaka, T.; Kuroda, K.; Takayama, T.; Yamamoto, T.; Hanada, N.; Hamada, Y. Bacterial neuraminidase rescues influenza virus replication from inhibition by a neuraminidase inhibitor (2012), PLoS ONE, 7, e45371.
[Bonardi 2014a] Bonardi, D.; Ravasio, V.; Borsani, G.; dAzzo, A.; Bresciani, R.; Monti, E.; Giacopuzzi, E. In silico identification of new putative pathogenic variants in the NEU1 sialidase gene affecting enzyme function and subcellular localization (2014), PLoS ONE, 9, e104229.
[Yang 2014] Yang, X.; Steukers, L.; Forier, K.; Xiong, R.; Braeckmans, K.; Van Reeth, K.; Nauwynck, H. A beneficiary role for neuraminidase in influenza virus penetration through the respiratory mucus (2014), PLoS ONE, 9, e110026.
[Bonardi 2014b] Bonardi, D.; Papini, N.; Pasini, M.; Dileo, L.; Orizio, F.; Monti, E.; Caimi, L.; Venerando, B.; Bresciani, R. Sialidase NEU3 dynamically associates to different membrane domains specifically modifying their ganglioside pattern and triggering Akt phosphorylation (2014), PLoS ONE, 9, e99405.
[Mozzi 2012] Mozzi, A.; Mazzacuva, P.; Zampella, G.; Forcella, M.E.; Fusi, P.A.; Monti, E. Molecular insight into substrate recognition by human cytosolic sialidase NEU2 (2012), Proteins, 80, 1123-1132.
[Sultana 2014] Sultana, I.; Yang, K.; Getie-Kebtie, M.; Couzens, L.; Markoff, L.; Alterman, M.; Eichelberger, M.C. Stability of neuraminidase in inactivated influenza vaccines (2014), Vaccine, 32, 2225-2230.
[Hunter 2018] Hunter, C.D.; Khanna, N.; Richards, M.R.; Rezaei Darestani, R.; Zou, C.; Klassen, J.S.; Cairo, C.W. Human neuraminidase isoenzymes show variable activities for 9-O-acetyl-sialoside substrates (2018), ACS Chem. Biol., 13, 922-932 .
[Gattu 2017] Gattu, S.; Crihfield, C.L.; Holland, L.A. Microscale measurements of Michaelis-Menten constants of neuraminidase with nanogel capillary electrophoresis for the determination of the sialic acid linkage (2017), Anal. Chem., 89, 929-936 .
[Tu 2018] Tu, V.; Abed, Y.; Fage, C.; Baz, M.; Boivin, G. Impact of R152K and R368K neuraminidase catalytic substitutions on in vitro properties and virulence of recombinant A(H1N1)pdm09 viruses (2018), Antiviral Res., 154, 110-115 .
[Guo 2018] Guo, L.; Chen, X.; Xu, L.; Xiao, M.; Lu, L. Enzymatic synthesis of 6-sialyllactose, a dominant sialylated human milk oligosaccharide, by a novel exo-alpha-sialidase from Bacteroides fragilis NCTC9343 (2018), Appl. Environ. Microbiol., 84, e00071-18 .
[Paolini 2017] Paolini, L.; Orizio, F.; Busatto, S.; Radeghieri, A.; Bresciani, R.; Bergese, P.; Monti, E. Exosomes secreted by hela cells shuttle on their surface the plasma membrane-associated sialidase NEU3 (2017), Biochemistry, 56, 6401-6408 .
[Ashida 2018] Ashida, H.; Tanigawa, K.; Kiyohara, M.; Katoh, T.; Katayama, T.; Yamamoto, K. Bifunctional properties and characterization of a novel sialidase with esterase activity from Bifidobacterium bifidum (2018), Biosci. Biotechnol. Biochem., 82, 2030-2039 .
[Hata 2015] Hata, K.; Tochigi, T.; Sato, I.; Kawamura, S.; Shiozaki, K.; Wada, T.; Takahashi, K.; Moriya, S.; Yamaguchi, K.; Hosono, M.; Miyagi, T. Increased sialidase activity in serum of cancer patients Identification of sialidase and inhibitor activities in human serum (2015), Cancer Sci., 106, 383-389 .
[Du 2018] Du, W.; Dai, M.; Li, Z.; Boons, G.J.; Peeters, B.; van Kuppeveld, F.J.M.; de Vries, E.; de Haan, C.A.M. Substrate binding by the second sialic acid-binding site of influenza A virus N1 neuraminidase contributes to enzymatic activity (2018), J. Virol., 92, e01243-18.
[Lloren 2019] Lloren, K.K.S.; Kwon, J.J.; Choi, W.S.; Jeong, J.H.; Ahn, S.J.; Choi, Y.K.; Baek, Y.H.; Song, M.S. In vitro and in vivo characterization of novel neuraminidase substitutions in influenza A(H1N1)pdm09 virus identified using laninamivir-mediated in vitro selection (2019), J. Virol., 93, e01825-18.
[Prevato 2015] Prevato, M.; Ferlenghi, I.; Bonci, A.; Uematsu, Y.; Anselmi, G.; Giusti, F.; Bertholet, S.; Legay, F.; Telford, J.L.; Settembre, E.C.; Maione, D.; Cozzi, R. Expression and characterization of recombinant, tetrameric and enzymatically active influenza neuraminidase for the setup of an enzyme-linked lectin-based assay (2015), PLoS ONE, 10, e0135474 .
[Pokorna 2018] Pokorna, J.; Pachl, P.; Karlukova, E.; Hejdanek, J.; Rezacova, P.; Machara, A.; Hudlicky, J.; Konvalinka, J.; Kozisek, M. Kinetic, Thermodynamic, and structural analysis of drug resistance mutations in neuraminidase from the 2009 pandemic Influenza virus (2018), Viruses, 10, E339 .